Gkn3 (MGI:MGI:1916138)
GO-CAM causal activity model. Organism: Mus musculus.

Annotated activities:
- Gkn3 acts causally upstream of or within negative regulation of epithelial cell proliferation [direct assay: PMID 20138039]
- Gkn3 has no recorded molecular function [no data found: GO_REF:0000015]
Other statements:
- Gkn3 (located in extracellular region (part of stomach mucosa)) [direct assay: PMID 20138039]